L-threonine biosynthesis in Escherichia coli O7:K1 (strain IAI39 / ExPEC)

Class: Amino-acid biosynthesis

Sub-pathway: L-threonine from L-aspartate
Step 4 of 5: Homoserine kinase, gene thrB (ECIAI39_0002), UniProt B7NHA6, EC 2.7.1.39
  L-homoserine + ATP = O-phospho-L-homoserine + ADP + H(+) [RHEA:13985]
  Location: Cytoplasm
  Evidence for the pathway: by sequence model
